bceR regulon
Bacillus subtilis 168, CoryneRegNet 7

Regulator gene: BSU_30400, two-component response regulator controlling resistance to antibiotics affecting the envelope [YtsB]

Targets (1):
Operon starting at BSU_30380
  - bceA (BSU_30380), bacitracin ABC efflux transporter (ATP-binding protein): experimental (DBTBS), PMID 14651641
